Organism: Streptomyces avermitilis (strain ATCC 31267 / DSM 46492 / JCM 5070 / NBRC 14893 / NCIMB 12804 / NRRL 8165 / MA-4680)

Sub-pathway: acetoacetate and fumarate from L-phenylalanine
Step 3 of 6: 4-hydroxyphenylpyruvate dioxygenase, gene hpd (SAV_5149), UniProt Q53586, EC 1.13.11.27
  3-(4-hydroxyphenyl)pyruvate + O2 = homogentisate + CO2 [RHEA:16189]
  Cofactors: Fe cation
Step 4 of 6: Homogentisate 1,2-dioxygenase, gene hmgA (SAV_6587), UniProt Q828S5, EC 1.13.11.5
  homogentisate + O2 = 4-maleylacetoacetate + H(+) [RHEA:15449]
  Cofactors: Fe cation
  Evidence for the pathway: by sequence model

Pathway: L-phenylalanine degradation (amino-acid degradation) in Streptomyces avermitilis (strain ATCC 31267 / DSM 46492 / JCM 5070 / NBRC 14893 / NCIMB 12804 / NRRL 8165 / MA-4680).
